Organism: Streptococcus sanguinis SK36
Source: RegPrecise 3
Regulator type: RNA regulatory element
Size: 1 genes in 1 operons
Method: comparative genomics reconstruction; positions are relative to the first gene's start codon

Regulated operons:
Operon atcL
  Element: GTTTTTACTCAAGGG... at -139 (score 69.7)
  atcL (SSA_0866): Calcium-transporting ATPase (EC 3.6.3.8)

Regulon: yybP-ykoY regulon
Regulator family: RF00080
Regulog: yybP-ykoY - Streptococcaceae
